Regulon: NrdR regulon
Species: Psychromonas ingrahamii 37
Database: RegPrecise 3
Biological process: Deoxyribonucleotide biosynthesis
Effector: Deoxyribonucleotides
Regulator family: NrdR
Regulator locus tag: Ping_1439
Regulog: NrdR - Psychromonadaceae/Aeromonadales
Regulator type: Transcription factor
Regulation mode: repressor
Size: 6 genes in 3 operons
Method: comparative genomics reconstruction; positions are relative to the first gene's start codon

Regulated operons:
- nrdA. Sites: AAGCTTTATCTTGTGT at -122 (score 4.7); ACACAATATGTTGTGT at -90 (score 5.6). Genes: nrdA (Ping_1112): Ribonucleotide reductase of class Ia (aerobic), alpha subunit (EC 1.17.4.1).
- nrdB-yfaE. Site: ACACTATATCTTGTGT at -318 (score 5.7). Genes: nrdB (Ping_1109): Ribonucleotide reductase of class Ia (aerobic), beta subunit (EC 1.17.4.1); yfaE (Ping_1108): Ferredoxin.
- nrdD-nrdD-nrdG. Site: CCACTAGATGTTGTGT at -91 (score 5.2). Genes: nrdD (Ping_0739): Ribonucleotide reductase of class III (anaerobic), large subunit (EC 1.17.4.2) (fragment); nrdD (Ping_0740): Ribonucleotide reductase of class III (anaerobic), large subunit (EC 1.17.4.2); nrdG (Ping_0741): Ribonucleotide reductase of class III (anaerobic), activating protein (EC 1.97.1.4).
